Lapatinib Action Pathway (SMP0126880, PW128491)

Organism: Homo sapiens
Category: Metabolite Pathway / Drug Action

Proteins
Epidermal growth factor receptor (EGFR, P00533); Pro-epidermal growth factor (EGF, P01133)

Genes in the diagram
GRB2, SOS1, KRAS, BRAF, MAP2K1, PIK3R1, AKT1

Compounds and other labels in the diagram
Apoptosis; Lapatinib; Phosphate; Translocates

Summary
Lapatinib is an anti-cancer drug used to treat advanced or metastatic breast cancer whose tumors overexpress the human epidermal receptor type 2 (HER2) protein and have received prior therapy. It was approved by the FDA in 2007. This molecule is a tyrosine kinase inhibitor of the human epidermal growth factor receptor type 2 (HER2/ERBB2) and the epidermal growth factor receptor (HER1/EGFR/ERBB1). It acts by binding to the phosphorylation domain of the receptors, thus preventing the autophosphorylation when the ligand binds them. This inhibition results in the suppression of the cell growth signaling pathways. This drug is administered as an oral tablet.

References
PMID 29126136, PMID 16894399, PMID 20110044, PMID 18803986, PMID 11508278, PMID 1851997, PMID 14702039, PMID 9103388, PMID 11161793, PMID 3138233, PMID 1322798, PMID 10051406, PMID 8491186, PMID 22827337, PMID 11868160, PMID 17143285